EC 1.14.14.53: (R)-limonene 6-monooxygenase

Reaction catalysed:
- (4R)-limonene + reduced [NADPH--hemoprotein reductase] + O2 = (1R,5S)-carveol + oxidized [NADPH--hemoprotein reductase] + H2O + H(+)
Other names: (+)-limonene-6-hydroxylase; (+)-limonene 6-monooxygenase
Comments:
- The reaction is stereospecific with over 95% yield of (+)-trans-carveol from (R)-limonene.
- (S)-Limonene, the substrate for EC 1.14.14.51 is not a substrate.
- Forms part of the carvone biosynthesis pathway in Carum carvi (caraway) seeds.
- Formerly EC 1.14.13.80.
Class: Oxidoreductases (EC 1.-.-.-) > Acting on paired donors, with incorporation or reduction of molecular oxygen. The oxygen incorporated need not be derived from O2 (EC 1.14.-.-) > With reduced flavin or flavoprotein as one donor, and incorporation of one atom of oxygen (EC 1.14.14.-)
Rhea reactions: (4R)-limonene + reduced [NADPH--hemoprotein reductase] + O2 = (1R,5S)-carveol + oxidized [NADPH--hemoprotein reductase] + H2O + H(+) (RHEA:18957)
Cofactors recorded on its proteins: heme (7)
Pathways recorded on its proteins:
- Secondary metabolite biosynthesis; terpenoid biosynthesis (5)
- Terpene metabolism; (4R)-limonene degradation (2)
- Lipid metabolism; arachidonate metabolism (1)
- Steroid metabolism; cholesterol metabolism (1)
- Lipid metabolism; fatty acid metabolism (1)

Swiss-Prot proteins (7 in 4 organisms):
- Homo sapiens (Human): CYP2C9 (P11712), CYP2C19 (P33261)
- Origanum majorana (Sweet marjoram) (Majorana hortensis): CYP71D180 (P0DO40)
- Origanum vulgare (Wild marjoram): CYP71D180 (P0DO39), CYP71D181 (P0DO41)
- Thymus vulgaris (Thyme): CYP71D180 (P0DO38), CYP71D181 (P0DO42)
